Respiratory electron transport chain
Type: phenotype
Organism: Homo sapiens
Identifier: SIGNOR-PH141

Curated causal relations that act on it:
- CoQ-cytochrome c reductase-Mitochondrial respiratory chain complex III (complex: UQCRQ, UQCR11, MT-CYB, UQCRH, CYC1, UQCRB, UQCRC2, UQCRC1, UQCRFS1, UQCR10) up-regulates Respiratory electron transport chain (phenotype) (indirect).
  Evidence (PMID 30030361): The oxidative phosphorylation system (OXPHOS) of the mitochondrial inner membrane is composed of five enzymes (complexes I–V; cI–V). In mammals, they are all multimeric and, except for cII, have subunits encoded both in the mitochondrial genome (mtDNA) and the nuclear genome (nDNA).
- Cytochrome c oxidase-Mitochondrial respiratory chain complex IV (complex: NDUFA4, MT-CO1, MT-CO2, MT-CO3, COX6C, COX8A, COX5B, COX6A1, COX4I1, COX7A2, COX6B1, COX7C, COX5A, COX7B) up-regulates Respiratory electron transport chain (phenotype) (indirect).
  Evidence (PMID 30030361): The oxidative phosphorylation system (OXPHOS) of the mitochondrial inner membrane is composed of five enzymes (complexes I–V; cI–V). In mammals, they are all multimeric and, except for cII, have subunits encoded both in the mitochondrial genome (mtDNA) and the nuclear genome (nDNA).
- NADH-ubiquinone oxidoreductase-Mitochondrial respiratory chain complex I (complex: NDUFS8, NDUFAB1, NDUFA1, NDUFS4, NDUFB5, NDUFB3, NDUFC1, NDUFA2, NDUFS5, NDUFS7, NDUFS2, NDUFS6, NDUFB1, NDUFS3, NDUFB6, NDUFA3, NDUFB4, NDUFB8, NDUFB2, NDUFA7, NDUFC2, NDUFA10, NDUFB10, MT-ND1, MT-ND2, MT-ND3, MT-ND4L, MT-ND4, MT-ND5, MT-ND6, NDUFB7, NDUFV2, NDUFS1, NDUFV1, NDUFA8, NDUFV3, NDUFA6, NDUFA5, NDUFA9, NDUFA11, NDUFB11, NDUFA13, NDUFA12, NDUFB9) up-regulates Respiratory electron transport chain (phenotype) (indirect).
  Evidence (PMID 30030361): The oxidative phosphorylation system (OXPHOS) of the mitochondrial inner membrane is composed of five enzymes (complexes I–V; cI–V). In mammals, they are all multimeric and, except for cII, have subunits encoded both in the mitochondrial genome (mtDNA) and the nuclear genome (nDNA).
- Succinate dehydrogenase-Mitochondrial respiratory chain complex II (complex: SDHB, tri-mu-sulfido-mu3-sulfido-triiron, SDHD, SDHC, Fe2S2 iron-sulfur cluster, tetra-mu3-sulfido-tetrairon, SDHA) up-regulates Respiratory electron transport chain (phenotype) (indirect).
  Evidence (PMID 30030361): The oxidative phosphorylation system (OXPHOS) of the mitochondrial inner membrane is composed of five enzymes (complexes I–V; cI–V). In mammals, they are all multimeric and, except for cII, have subunits encoded both in the mitochondrial genome (mtDNA) and the nuclear genome (nDNA).